Reaction: sulfur (MNXM1107418) + H(+) (MNXM1) + 2 a reduced c-type cytochrome (MNXM731959) = hydrogen sulfide (MNXM1366460) + 2 an oxidized c-type cytochrome (MNXM230)
Mass and charge balanced.
Compounds:
- sulfur (MNXM1107418; chebi:26833), S, charge 0, SMILES S
- H(+) (MNXM1; mnx:PROTON), H, charge 1, SMILES [H+]
- a reduced c-type cytochrome (MNXM731959; metacycM:Cytochromes-C-Reduced), C34H32FeN4O4S2*2, charge -2, SMILES [*]SC(C)C1=C(C)C2=CC3=C(C(C)S[*])C(C)=C4C=C5C(C)=C(CCC(=O)[O-])C6=[N+]5[Fe-2]5(N7C(=CC1=[N+]25)C(C)=C(CCC(=O)[O-])C7=C6)N43
- hydrogen sulfide (MNXM1366460; chebi:29919), HS, charge -1, SMILES [H][S-]
- an oxidized c-type cytochrome (MNXM230; metacycM:Cytochromes-C-Oxidized), C34H32FeN4O4S2*2, charge -1, SMILES [*]SC(C)C1=C(C)C2=CC3=C(C(C)S[*])C(C)=C4C=C5C(C)=C(CCC(=O)[O-])C6=[N+]5[Fe-]5(N7C(=CC1=[N+]25)C(C)=C(CCC(=O)[O-])C7=C6)N43

The same reaction in each source database:
- MetaCyc: hydrogen sulfide + 2 an oxidized c-type cytochrome => sulfur(0) + 2 a reduced c-type cytochrome + 2 H+

Names: sulfide-cytochrome-c reductase (flavocytochrome c)
EC numbers: 1.8.2.3 (sulfide-cytochrome-c reductase (flavocytochrome c))
Source identifiers: MetaCyc RXN-8156
MetaNetX MNXR140819
